Text mining of the figure suggests these Homo sapiens genes: METTL3, MICE, YTHDF1, CD40, CD80, TLR4, CD4, SPRED2, CD86, IFNG, ICAM1, STAT3, IL6, CCL22, ARG1

Caption: m6A-modifiers in regulating the immunological function of immune cell subsets. AMettl-3 in dendritic cells (DC-activation): Mettl-3 promotes dendritic cell maturation and activation by increasing antigen presentation capability and co-stimulatory molecule expression, evidenced by upregulated expression of CD40, CD86, IL-12 (cytokines), and by activated TLR4/NF-κB signaling by recruiting YTHDF1 reader proteins, resulting in DC-mediated enhancement of T-cell activation and effector function. BYTHDF1 in dendritic cells (anti-tumor immunity): Biological mechanism: YTHDF1 recognizes m6A-marked cathepsin transcripts in the DCs and increases its expression, which translocate into the phagosomal compartment and degrades neo-antigens. This process limits antigen recognition and cross-presentation resulting in impaired DC-mediated CD8+T-cell effector function. Therapeutic model: proposed anti-YTHDF1 therapy: targeting YTHDF1 in DCs would reduce cathepsin level and thus unable to degrade neo-antigens leading to better antigen recognition and cross-presentation to CD8+T-cells resulting in increased DC-mediated anti-tumor activity and thus improved efficacy of anti-PD1 therapy. CMettl-3 in dendritic cells (allograft rejection): Mettl-3 is required for DC-activation and thus increases T-cell effector function resulting in decreased allograft survival. However, Metttl-3 inhibition in DC (shMettl-3) prevent cardiac transplant by reducing DC-mediated antigen presentation and T-cell activation evidenced by decreased expression of co-stimulatory molecules and cytokines. DMettl-3 in macrophage cells (anti-tumor immunity/lung metastasis): Mettl-3 ablation promotes tumor progression by enhancing M1/M2-like tumor-associated macrophage and regulatory T-cell infiltration in the TME. This occurs via YTHDF1-mediated suppression of Spread2 mRNA, driven by NFkB-STAT3 activation through the ERK pathway. Additionally, it reduces anti-PD1 efficacy in Mettl3-deficient mice (Biological mechanism).: Mettl-3 overexpression control tumor progression by improving anti-PD1 efficacy and inhibiting the recruitment of M1/M2-like tumor-associated macrophages and regulatory T-cells in the TME occur via YTHDF1-mediated increased translation of Spread2 and NFkB-STAT3 inactivation (Therapeutic model)
Paper: Targeting intracellular mRNA m6A-modifiers in advancing immunotherapeutics. Sunil Kumar, et al. J Adv Res. 2026 Mar;81(NA). PMC12957821, F4
Pathway figure: m6A-modifiers in regulating the immunological function of immune cell subsets
